Analysis of gene and metabolite associations
Integrated transcriptomic and metabolomic analyses elucidate the effects of exogenous spermidine priming on seed germination and seedlings growth of Elymus sibiricus under salt stress. Yancui Zhao, et al. BMC Plant Biol. 2026;26(NA). PMC13020192, F10

Analysis of gene and metabolite associations. For the (A) phenylpropanoid biosynthesis and (B) glyoxylate and dicarboxylate metabolism pathway gene and metabolite association analysis was performed for S0.50 + ST vs. S0.50, CK + ST vs. CK, S0.50 vs. CK, and S0.50 + ST vs. CK + ST. The pathways were constructed based on the literature and the KEGG pathway database

Text mining of the figure suggests these Homo sapiens genes: COMT, CAD, PGP, GLDC
